5-Methoxy-6-methylbenzimidazole <=> Dimethylbenzimidazole
KEGG reaction R12856

## Equation
5-Methoxy-6-methylbenzimidazole <=> Dimethylbenzimidazole

## Compounds
* Dimethylbenzimidazole (C03114, C9H10N2)
* 5-Methoxy-6-methylbenzimidazole (C22451, C9H10N2O)

## Pathways
* Porphyrin metabolism (map00860)
* Metabolic pathways (map01100)

## Orthologs
* 5-methoxy-6-methylbenzimidazole methyltransferase (bzaE, K25499)

## Comment
* methyltransferase
* unclear reaction
